KDM4C (lysine demethylase 4C)
Homo sapiens, PhosphoSitePlus regulatory sites

Protein type: DEMETHYLASE; Demethylase; EC 1.14.11.-; Oxidoreductase
UniProt: Q9H3R0

Modified sites with a known effect (1):
- S918 phosphorylation: MFDDGSFsRDTFPED | function: protein degradation; molecular association, regulation; ubiquitination | process: signaling pathway regulation | protein binding: BTRC (induced) | PMID 31888886
